Pathway figure: Other signals that regulate Schwann cell development
Paper: Schwann cell interactions during the development of the peripheral nervous system. Emma R. Wilson, et al. Dev Neurobiol. ;81(5):464-489. PMC7554194, F2
Text mining of the figure suggests these Homo sapiens genes: CDH1, MAG, P2RY1, ADAM22, APC, CDH2, LGR4, LGR5, LGR6, P2RY2, RHOA, LPA, P2RX7
Text mining of the figure suggests these Mus musculus genes: Cdh1, Mag, P2ry1, Adam22, Apc, Cdh2, Lgr4, Lgr5, Lgr6, lgr, P2ry2, tor, Rhoa, P2rx7

Caption: (A) Immature Schwann cells. WNT signalling through the receptor frizzled has been shown to affect Schwann cell development, but the extent of its effects vary depending on the investigative approach used (see text for details), possibly as a consequence of different dosage and timing. When activated by a currently unknown ligand, GPR56/ADGRG1 promotes radial sorting and myelin formation/organization through RHOA in a mechanism that may involve interaction with plectin. The most obvious role for GPR56 in vivo is in myelin maintenance. LPA secreted by neurons binds to LPA1 receptors in Schwann cells and stimulates Schwann cell migration, radial sorting and myelination in a pathway involving Gαi and RAC1. Other neurotransmitters and neuromodulators may also signal to Schwann cells, although much of the evidence for this comes from in vitro investigation. ATP may stimulate translation of myelin proteins through P2X7 receptors, inhibit Schwann cell proliferation and differentiation through P2Y1 receptors, or induce myelin expansion in a pathway involving IP3, the endoplasmic reticulum and mitochondria through P2Y2 receptors. Adenosine binds to A2A receptors and inhibits SC proliferation by upregulating cAMP and ERK/MAPK. Acetylcholine (ACh) is thought to modulate the expression of myelin genes by acting on M2/M4 receptors (B) Myelinating Schwann cell. LGI4 is secreted by Schwann cells to act on the axonal receptor ADAM22; both are essential for myelination. Neurotrophins released by both Schwann cells and axons may act through neurotrophin receptors including the p75 neurotrophin receptor (p75NTR). Cell adhesion molecules such as nectin-like (necl) proteins are required for proper myelination, while N- and E-cadherin may promote Schwann cell-axon interactions. Myelin-associated glycoprotein (MAG) likely acts through multiple binding partners including sialic-acid containing oligosaccharides. L1 forms homophilic and heterophilic interactions, possibly with integrins. (C) Remak Schwann cell. GABA released from axons is thought to signal through GABA-B receptors in Remak Schwann cells to inhibit the expression of myelin genes. The expression of molecules represented by this figure may not be strictly limited to the developmental or differentiation stage depicted.
